Automatic matches of the figure's words to Homo sapiens gene names (unchecked): NMNAT1, NMNAT3, NMNAT2, NAMPT, SIRT1, CD38
Automatic matches of the figure's words to Mus musculus gene names (unchecked): Nmnat1, Nmnat3, Nmnat2, Nampt, Sirt1, Cd38

Caption: NAD salvage pathway and hemorrhagic shock. NAD+ is a key reduction-oxidation (redox) cofactor that accepts high-energy electrons in the form of a hydride ion (H−) during glycolysis and the TCA cycle, generating NADH. Electrons are subsequently donated to complex I of the mitochondrial electron transport chain to support ATP generation, or to pyruvate via lactate dehydrogenase in order to recycle NAD+. NAD also serves as a substrate for several classes of enzymes, including SIRT1 and other sirtuins, which can modulate a broad range of stress responses and other behaviors. These reactions consume NAD, which necessitates regeneration of the pool to support cellular metabolism. Some NAD is synthesized from dietary sources including tryptophan, niacin, and NAD itself or synthetic intermediates, but the bulk of synthesis results from recycling of nicotinamide. This begins with an energetically costly reaction catalyzed by the enzyme NAMPT to make nicotinamide mononucleotide (NMN). NMNAT1–3 then convert NMN to NAD to complete the recycling process. Hemorrhagic shock causes damage and inflammation that can activate NAD consumers such as PARPs and CD38, and may further decrease the levels of NAD by causing a redox shift in favor of NADH due to the limited activity of the electron transport chain in hypoxic conditions, as well as by limiting the NAMPT activity due to lack of ATP. In this case, providing exogenous NMN directly during HS may be especially beneficial by bypassing the NAMPT reaction, thus increasing the NAD levels
Paper: Longevity pathways in stress resistance: targeting NAD and sirtuins to treat the pathophysiology of hemorrhagic shock. Carrie A. Sims, et al. GeroScience. 2021 Jun;43(3):1217-1228. PMC8190251, F3
Pathway figure: Longevity pathways in stress resistance: targeting NAD and sirtuins to treat the pathophysiology of hemorrhagic shock
